Acetylthiocholine
Electrophorus electricus, Comparative Toxicogenomics Database, MeSH D000122

Interactions in context:
- ACHE protein results in increased hydrolysis of Acetylthiocholine (PMID 6849937)
- ACHE protein results in increased hydrolysis of Acetylthiocholine analog (PMID 21600321)
- [Carbaryl results in increased carbamoylation of ACHE protein] inhibits the reaction [ACHE protein results in increased hydrolysis of Acetylthiocholine] (PMID 6849937)
- Dichlorvos inhibits the reaction [ACHE protein results in increased hydrolysis of Acetylthiocholine analog] (PMID 21600321)
- [Dichlorvos results in increased phosphorylation of ACHE protein] inhibits the reaction [ACHE protein results in increased hydrolysis of Acetylthiocholine] (PMID 6849937)
- Paraoxon inhibits the reaction [ACHE protein results in increased hydrolysis of Acetylthiocholine analog] (PMID 21600321)
- pralidoxime inhibits the reaction [Dichlorvos inhibits the reaction [ACHE protein results in increased hydrolysis of Acetylthiocholine analog]] (PMID 21600321)
- pralidoxime inhibits the reaction [Paraoxon inhibits the reaction [ACHE protein results in increased hydrolysis of Acetylthiocholine analog]] (PMID 21600321)
- Trimedoxime inhibits the reaction [Dichlorvos inhibits the reaction [ACHE protein results in increased hydrolysis of Acetylthiocholine analog]] (PMID 21600321)
- Trimedoxime inhibits the reaction [Paraoxon inhibits the reaction [ACHE protein results in increased hydrolysis of Acetylthiocholine analog]] (PMID 21600321)
